Reaction: H(+) + O2 + NADPH + teasterone = NADP(+) + 7-oxateasterone + H2O
Mass and charge balanced.
Compounds:
- H(+) (MNXM1; mnx:PROTON), H, charge 1, SMILES [H+]
- O2 (MNXM735438; chebi:15379), O2, charge 0, SMILES O=O
- NADPH (MNXM738702; chebi:57783), C21H26N7O17P3, charge -4, SMILES NC(=O)C1=CN([C@@H]2O[C@H](COP(=O)([O-])OP(=O)([O-])OC[C@H]3O[C@@H](N4C=NC5=C4N=CN=C5N)[C@H](OP(=O)([O-])[O-])[C@@H]3O)[C@@H](O)[C@H]2O)C=CC1
- teasterone (MNXM740746; chebi:26863), C28H48O4, charge 0, SMILES CC(C)[C@H](C)[C@@H](O)[C@H](O)[C@@H](C)[C@H]1CC[C@H]2[C@@H]3CC(=O)[C@H]4C[C@@H](O)CC[C@]4(C)[C@H]3CC[C@]12C
- NADP(+) (MNXM5; chebi:58349), C21H25N7O17P3, charge -3, SMILES NC(=O)C1=CC=C[N+]([C@@H]2O[C@H](COP(=O)([O-])OP(=O)([O-])OC[C@H]3O[C@@H](N4C=NC5=C4N=CN=C5N)[C@H](OP(=O)([O-])[O-])[C@@H]3O)[C@@H](O)[C@H]2O)=C1
- 7-oxateasterone (MNXM726212; metacycM:CPD-12498), C28H48O5, charge 0, SMILES CC(C)[C@H](C)[C@@H](O)[C@H](O)[C@@H](C)C1CCC2C3COC(=O)[C@H]4C[C@@H](O)CC[C@]4(C)C3CC[C@@]21C
- H2O (WATER; mnx:WATER), H2O, charge 0, SMILES [H]O[H]

The same reaction in each source database:
- ModelSEED: NADPH + O2 + H+ + Teasterone = H2O + NADP + 7-Oxateasterone

Names: RXN-11537.c
EC numbers: 1.14.13.-
Source identifiers: ModelSEED rxn21919
MetaNetX MNXR176074
